(Fruf6N)1 (Gal)1 (Glc)1
KEGG glycan G08931

Properties
- Mass: 503.5
- Composition: (Fruf6N)1 (Gal)1 (Glc)1

Cross-references
- CCSD
- :
- 9683
